Adrenocorticotropic Hormone
Canis lupus familiaris, Comparative Toxicogenomics Database, MeSH D000324

Interactions in context:
- INS protein results in increased abundance of Adrenocorticotropic Hormone (PMID 1646414)
